IL11RA
Type: protein
Organism: Homo sapiens
Identifier: Q14626
Protein name: Interleukin-11 receptor subunit alpha

Curated causal relations that act on it:
IL11 (Interleukin-11) up-regulates IL11RA by binding.
  Evidence (PMID 10948192; Homo sapiens): Il-11 has been shown to induce gp130-dependent signaling through the formation of a high affinity complex with the il-11 receptor (il-11r) and gp130